Inhibition of HCO3− absorption by HMGB1 in the MTAL
High-mobility group box 1 inhibits HCO3− absorption in the medullary thick ascending limb through RAGE-Rho-ROCK-mediated inhibition of basolateral Na+/H+ exchange. Bruns A. Watts, et al. Am J Physiol Renal Physiol. 2016 Sep 1;311(3):F600-F613. PMC5142168, F11

Model for inhibition of HCO3− absorption by HMGB1 in the MTAL. Extracellular HMGB1 activates a basolateral RAGE-RhoA-ROCK1 signaling pathway coupled to inhibition of the basolateral Na+/H+ exchanger NHE1. Inhibition of NHE1 results secondarily in inhibition of apical NHE3 through actin cytoskeleton remodeling, thereby decreasing HCO3− absorption (, , , ). Arrows do not necessarily imply direct relationships; regulatory steps may involve additional signaling components. See text for details.

Automatic matches of the figure's words to Homo sapiens gene names (unchecked): HMGB1, RHO, ROCK1
